Pathway: Carbohydrate degradation
Organism: Klebsiella oxytoca

Class: Carbohydrate degradation

Member: D-tagatose-1-phosphate kinase, gene tagK, UniProt Q8VS15, EC 2.7.1.234
  alpha-D-tagatopyranose 1-phosphate + ATP => D-tagatofuranose 1,6-bisphosphate + ADP + H(+) [RHEA:69536]
  Cofactors: Mg(2+)
  Evidence for the pathway: experimental (PMID:15257457)
